Possible Homo sapiens genes, matched automatically to the figure's text: AURKA, EZH2, HOTAIR, H19, TMEM147-AS1, TBX3, GSTP1, UBE2N, CTBP1-DT, RAD51, RAD18, PCNA, HOXA11-AS, STAT3, CTSLP8, PARP1, GAS5, DDX3X, RPRM

Caption: LncRNAs regulating cisplatin resistance in ovarian cancer. LncRNAs such as CTBP1-DT, PANDAR, HOTAIR, and CASC10 affect cisplatin resistance via mechanisms including the ceRNA mechanism, signaling pathway regulation, or direct protein binding
Paper: Targeting epigenetic networks to overcome cisplatin resistance in ovarian cancer: from mechanisms to clinical translation. Maoyan Tang, et al. J Ovarian Res. 2026;19(NA). PMC13049884, F5
Pathway figure: LncRNAs regulating cisplatin resistance in ovarian cancer
